Thermodynamics of the reactions of alcohol dehydrogenase (EC 1.1.1.1), NIST TECRDB

vitamin A alcohol(aq) + NAD(aq) = vitamin A aldehyde(aq) + NADH(aq)
  Bliss A.F.; Arch. Biochem. Biophys.; 31 197 (1951). Method: spectrophotometry. Buffer: sodium pyrophosphate (0.015 mol dm-3).
  - K' 0.033, T 310.15 K, pH 7, rating C
  - K' 0.33, T 310.15 K, pH 8, rating C
  - K' 3.3, T 310.15 K, pH 9, rating C
ethanol(aq) + NAD(aq) = acetaldehyde(aq) + NADH(aq)
  Theorell H.; Bonnichsen R.; Acta Chem. Scand.; 5 1105 (1951). Method: spectrophotometry. Buffer: phosphate (0.05 mol dm-3) and {glycine (0.10 mol dm-3)+ NaOH}.
  - K' 0.00011, T 293.15 K, pH 7, rating B
  - K' 0.0105, T 293.15 K, pH 9, rating B
  - K' 0.09, T 293.15 K, pH 10, rating B
  - K' 0.00071, T 293.15 K, pH 8, rating B
ethanol(aq) + NAD(aq) = acetaldehyde(aq) + NADH(aq)
  Crabb D.B.; Bosron W.F.; Li T.-K.; Archiv. Biochem. Biophys.; 224 299 (1983). Method: spectrophotometry. Buffer: potassium phosphate (0.090 mol dm-3) + KCl (0.040 mol dm-3).
  - K' 0.00037, T 310.15 K, pH 7.3, rating C
ethanol(aq) + NAD(aq) = acetaldehyde(aq) + NADH(aq)
  Negelein E.; Wulff H.-J.; Biochem. Z.; 293 351 (1937). Method: spectrophotometry. Buffer: phosphate.
  - K' 0.000741, T 293.15 K, pH 7.9, rating C
ethanol(aq) + NAD(aq) = acetaldehyde(aq) + NADH(aq)
  79COR/CRO Method: spectrophotometry.
  - K' 0.000194, T 311.15 K, pH 7, I 0.25 M, rating B
ethanol(aq) + NAD(aq) = acetaldehyde(aq) + NADH(aq)
  Kaplan N.O.; Ciotti M.M.; Stolzenbach F.E.; J. Biol. Chem.; 221 833 (1956). Method: spectrophotometry. Buffer: phosphate (0.1 mol dm-3).
  - K' 0.0016, T 303.15 K, pH 8, rating C
  - K' 0.00016, T 303.15 K, pH 7, rating C
ethanol(aq) + NAD(aq) = acetaldehyde(aq) + NADH(aq)
  Schlenk F.; Hellstrvm H.; von Euler H.; Ber. Dtsch. Chem. Ges.; 71 1471 (1938). Method: spectrophotometry.
  - K' 8.8E-05, T 298.15 K, pH 6.85, rating C
  - K' 0.00019, T 298.15 K, pH 7.15, rating C
  - K' 0.0003, T 298.15 K, pH 7.34, rating C
  - K' 0.00051, T 298.15 K, pH 7.61, rating C
  - K' 0.0022, T 298.15 K, pH 8.17, rating C
  - K' 0.0008, T 298.15 K, pH 7.77, rating C
  - K' 2.6E-05, T 298.15 K, pH 6.3, rating C
ethanol(aq) + NAD(aq) = acetaldehyde(aq) + NADH(aq)
  von Euler H.; Adler E.; Hellstrvm H.; Hoppe-Seyler's Z. Physiol. Chem.; 241 239 (1936). Method: spectrophotometry. Buffer: phosphate.
  - K' 1.3E-05, T 298.15 K, pH 6.4, rating C
  - K' 5.3E-05, T 298.15 K, pH 7, rating C
  - K' 0.00013, T 298.15 K, pH 7.7, rating C
ethanol(aq) + NAD(aq) = acetaldehyde(aq) + NADH(aq)
  Adler E.; Sreenivasaya M.; Hoppe-Seyler's Z. Physiol. Chem.; 249 24 (1937). Method: spectrophotometry.
  - K' 6E-06, T 298.15 K, pH 6.05, rating D
  - K' 7.7E-05, T 298.15 K, pH 7.25, rating D
  - K' 1.2E-05, T 298.15 K, pH 8, rating D
ethanol(aq) + NAD(aq) = acetaldehyde(aq) + NADH(aq)
  Burton K.; Biochem. J.; 143 365 (1974). Method: spectrophotometry. Buffer: phosphate (0.005 mol dm-3).
  - K' 0.000128, T 283.75 K, pH 7.68, rating A
  - K' 0.000119, T 283.75 K, pH 7.673, rating A
  - K' 0.000187, T 290.5 K, pH 7.658, rating A
  - K' 0.000174, T 290.5 K, pH 7.646, rating A
  - K' 0.000213, T 293.4 K, pH 7.635, rating A
  - K' 0.000542, T 307.75 K, pH 7.605, rating A
  - K' 0.000734, T 315.95 K, pH 7.568, rating A
  - K' 0.00068, T 315.95 K, pH 7.545, rating A
  - K' 0.000144, T 283.75 K, pH 7.691, rating A
  - K' 0.000438, T 307.75 K, pH 7.571, rating A
  - K' 0.000487, T 307.75 K, pH 7.584, rating A
  - K' 0.000663, T 315.95 K, pH 7.528, rating A
ethanol(aq) + NAD(aq) = acetaldehyde(aq) + NADH(aq)
  Cook P.F.; Blanchard J.S.; Cleland W.W.; Biochemistry; 19 4853 (1980). Method: spectrophotometry. Buffer: 2-(N-cyclohexylamino)ethanesulfonic acid (0.1 mol dm-3).
  - K' 0.0029, T 298.15 K, pH 9, rating C
ethanol(aq) + NAD(aq) = acetaldehyde(aq) + NADH(aq)
  Backlin K.-I.; Acta Chem. Scand.; 12 1279 (1958). Method: spectrophotometry. Buffer: phosphate.
  - K' 0.00084, T 293.15 K, pH 8, I 0.1 M, rating A
  - K' 0.00807, T 293.15 K, pH 9, I 0.1 M, rating A
  - K' 0.0795, T 293.15 K, pH 10, I 0.1 M, rating A
  - K' 7.36E-05, T 293.15 K, pH 7, I 0.05 M, rating A
  - K' 8.07E-05, T 293.15 K, pH 7, I 0.096 M, rating A
  - K' 9.25E-05, T 293.15 K, pH 7, I 0.259 M, rating A
  - K' 9.97E-05, T 293.15 K, pH 7, I 0.376 M, rating A
  - K' 0.0001047, T 293.15 K, pH 7, I 0.423 M, rating A
  - K' 0.0001184, T 293.15 K, pH 7, I 0.749 M, rating A
  - K' 6.46E-05, T 288.15 K, pH 7, I 0.1 M, rating A
  - K' 9.77E-05, T 298.15 K, pH 7, I 0.1 M, rating A
  - K' 0.0001202, T 303.15 K, pH 7, I 0.1 M, rating A
  - K' 0.0001445, T 308.15 K, pH 7, I 0.1 M, rating A
  - K' 0.000642, T 288.15 K, pH 8, I 0.1 M, rating A
  - K' 0.000795, T 293.15 K, pH 8, I 0.1 M, rating A
  - K' 0.001175, T 303.15 K, pH 8, I 0.1 M, rating A
  - K' 0.001413, T 308.15 K, pH 8, I 0.1 M, rating A
  - K' 0.00635, T 288.15 K, pH 9, I 0.1 M, rating A
  - K' 0.00794, T 293.15 K, pH 9, I 0.1 M, rating A
  - K' 0.00972, T 298.15 K, pH 9, I 0.1 M, rating A
  - K' 0.01454, T 308.15 K, pH 9, I 0.1 M, rating A
  - K' 9.27E-05, T 293.15 K, pH 7, I 0.189 M, rating A
  - K' 8E-05, T 293.15 K, pH 7, I 0.1 M, rating A
  - K' 0.000966, T 298.15 K, pH 8, I 0.1 M, rating A
  - K' 0.012, T 303.15 K, pH 9, I 0.1 M, rating A
  - K' 7.95E-05, T 293.15 K, pH 7, I 0.1 M, rating A
ethanol(aq) + NAD(aq) = acetaldehyde(aq) + NADH(aq)
  Racker E.; J. Biol. Chem.; 184 313 (1950). Method: spectrophotometry. Buffer: pyrophosphate (0.01 mol dm-3).
  - K' 0.000364, T 298.15 K, pH 7.5, rating B
  - K' 0.0115, T 298.15 K, pH 9, rating B
  - K' 0.0364, T 298.15 K, pH 9.5, rating B
  - K' 0.00364, T 298.15 K, pH 8.5, rating B
  - K' 0.00115, T 298.15 K, pH 8, rating B
ethanol(aq) + NAD(aq) = acetaldehyde(aq) + NADH(aq)
  Jee J.-G.; Shin J.-Y.; Bull Korean Chem. Soc.; 10 50 (1989). Method: spectrophotometry. Buffer: Tris (0.1 mol dm-3) + HCl.
  - K' 4.23, T 298.15 K, pH 8.8, rating D
  - K' 1.73, T 298.15 K, pH 8.8, rating D
  - K' 1.27, T 298.15 K, pH 8.8, rating D
  - K' 1.73, T 308.15 K, pH 8.8, rating D
  - K' 1.6, T 308.15 K, pH 8.8, rating D
  - K' 1.08, T 308.15 K, pH 8.8, rating D
  - K' 1.22, T 308.15 K, pH 8.8, rating D
  - K' 2.54, T 298.15 K, pH 8.8, rating D
  - K' 1.98, T 308.15 K, pH 8.8, rating D
  - K' 1.81, T 308.15 K, pH 8.8, rating D
  - K' 1.84, T 298.15 K, pH 8.8, rating D
  - K' 1.33, T 298.15 K, pH 8.8, rating D
ethanol(aq) + NAD(aq) = acetaldehyde(aq) + NADH(aq)
  Bedino S.; Testore G.; Obert F.; Ital. J. Biochem.; 36 243 (1987). Method: spectrophotometry. Buffer: sodium phosphate (0.10 mol dm-3).
  - K' 0.00024, T 298.15 K, pH 7.4, rating C
ethanol(aq) + NAD(aq) = acetaldehyde(aq) + NADH(aq)
  Brattlie W.J.; "Thermochemistry of the Nicotinamide-Adenine Dinucleotide Redox Couple and Determination of Ethanol by Enthalpimetric Analysis"; Thesis Pennsylvania State University (1983). Method: calorimetry. Buffer: Tris TAPS bicine and glycylglycine.
  - T 298.15 K, pH 8.9, rating A
ethanol(aq) + AP-NAD(aq) = acetaldehyde(aq) + AP-NADH(aq)
  Kaplan N.O.; Ciotti M.M.; Stolzenbach F.E.; J. Biol. Chem.; 221 833 (1956). Method: spectrophotometry. Buffer: phosphate (0.1 mol dm-3).
  - K' 0.03, T 303.15 K, pH 7, rating C
  - K' 0.3, T 303.15 K, pH 8, rating C
2-propanol(aq) + NAD(aq) = acetone(aq) + NADH(aq)
  Burton K.; Biochim. Biophys. Acta; 8 114 (1952).
  - K' 0.073, T 298.15 K, pH 7, rating B
2-propanol(aq) + NAD(aq) = acetone(aq) + NADH(aq)
  Cook P.F.; Blanchard J.S.; Cleland W.W.; Biochemistry; 19 4853 (1980). Method: spectrophotometry. Buffer: Tris (0.1 mol dm-3) + HCl.
  - K' 0.53, T 298.15 K, pH 8, rating B
2-propanol(aq) + NAD(aq) = acetone(aq) + NADH(aq)
  Brattlie W.J.; "Thermochemistry of the Nicotinamide-Adenine Dinucleotide Redox Couple and Determination of Ethanol by Enthalpimetric Analysis"; Thesis Pennsylvania State University (1983). Method: calorimetry. Buffer: phosphate (0.255 mol dm-3).
  - T 298.15 K, pH 8.9, rating A
2-propanol(aq) + NAD(aq) = acetone(aq) + NADH(aq)
  Burton K.; Biochem. J.; 143 365 (1974). Method: spectrophotometry. Buffer: phosphate (0.005 mol dm-3).
  - K' 0.131, T 282.45 K, pH 7.65, rating A
  - K' 0.128, T 282.55 K, pH 7.621, rating A
  - K' 0.131, T 282.65 K, pH 7.621, rating A
  - K' 0.157, T 285.55 K, pH 7.653, rating A
  - K' 0.162, T 285.65 K, pH 7.653, rating A
  - K' 0.171, T 286.1 K, pH 7.663, rating A
  - K' 0.498, T 309.95 K, pH 7.548, rating A
  - K' 0.516, T 310.35 K, pH 7.547, rating A
  - K' 0.591, T 313.75 K, pH 7.516, rating A
  - K' 0.713, T 314.85 K, pH 7.565, rating A
  - K' 0.318, T 298.75 K, pH 7.581, rating A
  - K' 0.556, T 311.35 K, pH 7.546, rating A
  - K' 0.549, T 310.15 K, pH 7.552, rating A
  - K' 0.158, T 285.85 K, pH 7.653, rating A
2-propanol(aq) + NAD(aq) = acetone(aq) + NADH(aq)
  Burton K.; Wilson T.H.; Biochem. J.; 54 86 (1953). Method: spectrophotometry. Buffer: pyrophosphate (0.0055 mol dm-3).
  - K' 0.238, T 298.15 K, pH 7.51, rating A
  - K' 0.263, T 298.15 K, pH 7.52, rating A
  - K' 0.282, T 298.15 K, pH 7.52, rating A
  - K' 0.328, T 298.15 K, pH 7.68, rating A
  - K' 0.291, T 298.15 K, pH 7.64, rating A
  - K' 0.27, T 298.15 K, pH 7.63, rating A
  - K' 0.225, T 298.15 K, pH 7.52, rating A
  - K' 0.23, T 298.15 K, pH 7.52, rating A
  - K' 0.337, T 298.15 K, pH 7.68, rating A
  - K' 0.136, T 298.15 K, pH 7.28, rating A
  - K' 0.134, T 298.15 K, pH 7.28, rating A
  - K' 0.129, T 298.15 K, pH 7.3, rating A
  - K' 4.36, T 298.15 K, pH 8.78, rating A
  - K' 4.71, T 298.15 K, pH 8.83, rating A
  - K' 5.91, T 298.15 K, pH 8.82, rating A
  - K' 0.223, T 298.15 K, pH 7.51, rating A
  - K' 0.268, T 298.15 K, pH 7.56, rating A
  - K' 0.361, T 298.15 K, pH 7.68, rating A
  - K' 5.32, T 298.15 K, pH 8.82, rating A
  - K' 0.308, T 298.15 K, pH 7.64, rating A
  - K' 5.76, T 298.15 K, pH 8.71, rating A
  - K' 0.251, T 298.15 K, pH 7.63, rating A
  - K' 0.0758, T 298.15 K, pH 7.03, rating A
  - K' 0.109, T 298.15 K, pH 7.18, rating A
  - K' 0.33, T 298.15 K, pH 7.68, rating A
1-octanol(aq) + NAD(aq) = octanal(aq) + NADH(aq)
  Eriksson C.E.; J. Food Sci.; 33 525 (1968). Method: spectrophotometry. Buffer: sodium pyrophosphate (0.01 mol dm-3).
  - K' 0.0011, T 298.15 K, pH 8.3, rating B
cis-3-hexene-1-ol(aq) + NAD(aq) = cis-3-hexenal(aq) + NADH(aq)
  Eriksson C.E.; J. Food Sci.; 33 525 (1968). Method: spectrophotometry. Buffer: sodium pyrophosphate (0.01 mol dm-3).
  - K' 0.00072, T 298.15 K, pH 8.3, rating B
cyclohexanol(aq) + NAD(aq) = cyclohexanone(aq) + NADH(aq)
  Cook P.F.; Blanchard J.S.; Cleland W.W.; Biochemistry; 19 4853 (1980). Method: spectrophotometry. Buffer: Tris (0.1 mol dm-3) + HCl.
  - K' 0.2, T 298.15 K, pH 8, rating B
cyclohexanol(aq) + NAD(aq) = cyclohexanone(aq) + NADH(aq)
  Merritt A.D.; Tomkins G.M.; J. Biol. Chem.; 234 2778 (1959). Method: spectrophotometry. Buffer: phosphate (0.001 mol dm-3).
  - K' 0.09, T 298.15 K, pH 7.2, rating C
  - K' 0.158, T 298.15 K, pH 7.5, rating C
  - K' 19, T 298.15 K, pH 9.5, rating C
benzyl alcohol(aq) + NAD(aq) = benzaldehyde(aq) + NADH(aq)
  Cook P.F.; Blanchard J.S.; Cleland W.W.; Biochemistry; 19 4853 (1980). Method: spectrophotometry.
  - K' 0.0031, T 298.15 K, pH 8, rating C
  - K' 0.0098, T 298.15 K, pH 8.5, rating C
  - K' 0.098, T 298.15 K, pH 9.5, rating C
  - K' 0.00098, T 298.15 K, pH 7.5, rating C
  - K' 0.031, T 298.15 K, pH 9, rating C
1-butanol(aq) + NAD(aq) = butanal(aq) + NADH(aq)
  Eriksson C.E.; J. Food Sci.; 33 525 (1968). Method: spectrophotometry. Buffer: sodium pyrophosphate (0.01 mol dm-3).
  - K' 0.0018, T 298.15 K, pH 8.3, rating B
1-butanol(aq) + NAD(aq) = butanal(aq) + NADH(aq)
  Brattlie W.J.; "Thermochemistry of the Nicotinamide-Adenine Dinucleotide Redox Couple and Determination of Ethanol by Enthalpimetric Analysis"; Thesis Pennsylvania State University (1983). Method: calorimetry. Buffer: Tris and glycylglycine.
  - T 298.15 K, pH 8.8, rating A
1-propanol(aq) + NAD(aq) = propanal(aq) + NADH(aq)
  Brattlie W.J.; "Thermochemistry of the Nicotinamide-Adenine Dinucleotide Redox Couple and Determination of Ethanol by Enthalpimetric Analysis"; Thesis Pennsylvania State University (1983). Method: calorimetry. Buffer: Tris TAPS and glycylglycine.
  - T 298.15 K, pH 8.8, rating A